# Dihydropyrimidinase-related protein 3 (gene DPYSL3, UniProt Q14195, HMDBP02980, locus 5q32); also called CRMP-4, Collapsin response mediator protein 4, DRP-3, ULIP-1, Unc-33-like phosphoprotein 1

Organism: Homo sapiens
Type: enzyme
Location: Cytoplasm; Cell projection; growth cone
General function: Involved in hydrolase activity
Specific function: Necessary for signaling by class 3 semaphorins and subsequent remodeling of the cytoskeleton. Plays a role in axon guidance, neuronal growth cone collapse and cell migration
Domains: Amidohydro_1 (PF01979)

## Associated metabolites
Ureidopropionic acid

## Gene Ontology
Function: hydrolase activity; catalytic activity; hydrolase activity, acting on carbon-nitrogen (but not peptide) bonds

## References
PMID 17081983, PMID 8973361, PMID 9115293